Pathway: polypeptide chain elongation
Organism: Pisum sativum (Garden pea) (Lathyrus oleraceus)

Class: Protein biosynthesis

Member: Elongation factor G, chloroplastic, gene fusA, UniProt P35450
  Location: Plastid, chloroplast
  Function: Chloroplast-localized elongation factor EF-G involved in protein synthesis in plastids. Catalyzes the GTP-dependent ribosomal translocation step during translation elongation. During this step, the ribosome changes from the pre-translocational (PRE) to the post-translocational (POST) state as the newly formed A-site-bound peptidyl-tRNA and P-site-bound deacylated tRNA move to the P and E sites, respectively. Catalyzes the coordinated movement of the two tRNA molecules, the mRNA and conformational changes in the ribosome (By similarity).
